L-histidine degradation into L-glutamate in Staphylococcus epidermidis (strain ATCC 35984 / DSM 28319 / BCRC 17069 / CCUG 31568 / BM 3577 / RP62A)

Class: Amino-acid degradation

Sub-pathway: L-glutamate from N-formimidoyl-L-glutamate (hydrolase route)
Step 1 of 1: Formimidoylglutamase, gene hutG (SERP1919), UniProt Q5HLR4, EC 3.5.3.8
  N-formimidoyl-L-glutamate + H2O = formamide + L-glutamate [RHEA:22492]
  Cofactors: Mn(2+)
  Evidence for the pathway: by sequence model
